Mal Cascade
Signed pathway graph from Reactome. Organism: Homo sapiens.
Genes (2): TIRAP, TLR4

Mal:activated TLR4 is a complex of TIRAP, LPS bound to TLR4 and MD2